Automatic matches of the figure's words to Homo sapiens gene names (unchecked): TLR3, GSK3B, TRAF6, TAB1, TAB2, IRF3, TBK1, TRAF3

Caption: GSK3β in TLR3 signaling. GSK3β positively regulates both pro-inflammatory cytokines and IFN-β production in TLR3 signaling pathway. Upon TLR3 activation, GSK3β interacts with TRAF6-TAK1 and undergoes K63-linked ubiquitination, and further promotes AP1, such as c-Fos, leading to pro-inflammatory cytokine production. GSK3β interacts with TRAF3-TBK1 complex and enhances TBK1 phosphorylation, thereby activating IRF3, leading to IFN-β production.
Paper: Glycogen synthase kinase 3β in Toll-like receptor signaling. Ryeojin Ko, et al. BMB Rep. 2016 Jun 30;49(6):305-310. PMC5070717, F2
Pathway figure: GSK3B in TLR3 signaling
